# CmbR regulon

Organism: Lactococcus lactis subsp. cremoris SK11
Source: RegPrecise 3
Regulator type: Transcription factor
Regulation mode: repressor (activator)
Size: 14 genes in 5 operons
Method: comparative genomics reconstruction; positions are relative to the first gene's start codon

Regulated operons:
Operon cysD
  Site: ACTATTTAAAAATTCTATAAC at -171 (score 4.4)
  cysD (LACR_0068): O-acetylhomoserine sulfhydrylase (EC 2.5.1.49)
Operon plpA-plpB-plpC-LACR_0363-plpD-metP-metN
  Site: TTTATAAATTAAACTTAAAAA at -476 (score 4.4)
  plpA (LACR_0360): Methionine ABC transporter, substrate-binding protein
  plpB (LACR_0361): Methionine ABC transporter, substrate-binding protein
  plpC (LACR_0362): Methionine ABC transporter, substrate-binding protein
  LACR_0363: Predicted reductase
  plpD (LACR_0364): Methionine ABC transporter, substrate-binding protein
  metP (LACR_0365): Methionine ABC transporter, permease protein
  metN (LACR_0366): Methionine ABC transporter, ATP-binding protein
Operon tcyA-tcyB-tcyC
  Site: GCTATAAGTTTTTTTTATGGC at -77 (score 5.1)
  tcyA (LACR_1009): Cystine ABC transporter, substrate-binding protein
  tcyB (LACR_1010): Cystine ABC transporter, permease protein
  tcyC (LACR_1011): Cystine ABC transporter, ATP-binding protein
Operon metE-metF
  Site: TTGATAAGATAGACCTATTAA at -39 (score 4.7)
  metE (LACR_1368): 5-methyltetrahydropteroyltriglutamate--homocysteine methyltransferase (EC 2.1.1.14)
  metF (LACR_1367): 5,10-methylenetetrahydrofolate reductase (EC 1.5.1.20)
Operon gshT
  Site: ATCATAAATCTTTTTTATGGT at -136 (score 4.5)
  gshT (LACR_2344): Predicted glutathione ABC transporter, substrate-binding protein

Biological process: Cysteine metabolism
Effector: O-acetyl-L-serine
Regulator family: LysR
Regulator locus tag: LACR_0375
Regulog: CmbR - Streptococcaceae
